Organism: Trichophyton benhamiae CBS 112371
Specific function: Sulphite efflux pump required for the secretion of sulphite as a reducing agent. In the presence of sulphite, cystine in keratin is directly cleaved to cysteine and S-sulphocysteine, and thereby, reduced proteins become accessible to hydrolysis by a variety of secreted endo- and exoproteases. Excretion of sulphite mediated by an efflux pump represents also an detoxification pathway for dermatophytes during infection of the epidermal stratum corneum, hair and nails, which are rich in cysteine.
Domains: SLAC1 (PF03595)

Associated metabolites
Cystine

Gene Ontology
Biological process: transmembrane transport
Cellular component: integral to membrane; plasma membrane

References
PMID 21247460, PMID 17322211, PMID 23353986

Protein: Sulfite efflux pump SSU1 (gene SSU1, UniProt A3R044, HMDBP12816)